Pathway figure: Role of B-RafV600E in differentiated thyroid cancer and preclinical validation of compounds against B-RafV600E
Paper: Role of B-RafV600E in differentiated thyroid cancer and preclinical validation of compounds against B-RafV600E. Carmelo Nucera, et al. Biochim Biophys Acta. ;1795(2):10.1016/j.bbcan.2009.01.003. PMC3814130, F2
Text mining of the figure suggests these Homo sapiens genes: MAPK1, MAPK14, MAPK9, MAP2K6, MAPK3, BRAF, MAP2K7, MAPK11, MAP2K5, NRAS, MAPK12, MAP2K4, MAPK8, KRAS, MAP2K1, MAPK13, MAPK10, MAP2K3, YWHAQ, HRAS, MAP2K2

Caption: When the B-RafV600E oncogene is generated through a point mutation, activation of the MAP kinase pathway becomes constitutive, inducing cells to proliferate indefinitely and initiate tumor formation. B-RafV600E shows a dramatically increased basal kinase activity (increased phosphorylation, PO4−), ~480-folds higher than wild-type B-Raf activity. Response to B-RafV600E is independent of extra-cellular mitogens and Ras signaling, creating a deregulation of transcription mechanisms. The B-RafV600E-activated phospho-ERK1/2 pathway transforms human normal cells both in vitro and in vivo. In addition, B-RafV600E induces senescence in normal human foreskin fibroblasts by stimulation of the cell cycle inhibitor p16INK4a.
